Nuf2 (MGI:MGI:1914227)
Organism: Mus musculus
Type: Gene Ontology causal activity model

Annotated activities:
- Nuf2 acts causally upstream of or within attachment of spindle microtubules to kinetochore [GO_REF:0000008]
Other statements:
- Nuf2 (located in kinetochore) [GO_REF:0000008]